pih1d1 (ZFIN:ZDB-GENE-050309-147)
Organism: Danio rerio
Type: Gene Ontology causal activity model

Annotated activities:
- pih1d1 has no recorded molecular function [GO_REF:0000015]
- pih1d1 acts causally upstream of or within axonemal dynein complex assembly [PMID 29741156]